MNXR103202: Prostaglandin E2 exchange

Reaction: prostaglandin E2 (MNXM661) [side 1] = prostaglandin E2 (MNXM661) [side 2]
Mass and charge balanced. Transport between compartments.
Compounds:
- prostaglandin E2 (MNXM661; chebi:606564), C20H31O5, charge -1, SMILES CCCCC[C@H](O)/C=C/[C@H]1[C@H](O)CC(=O)[C@@H]1C/C=C\CCCC(=O)[O-]

The same reaction in each source database:
- BiGG EX_prostge2_e (Prostaglandin E2 exchange): Prostaglandin E2 [model boundary] = Prostaglandin E2 [extracellular]
- BiGG PROSTGE2t2 (Prostaglandin uniport): Prostaglandin E2 [cytosol] = Prostaglandin E2 [extracellular]
- BiGG PROSTGE2t2m (Transport of Prostaglandin E2, Mitochondrial): Prostaglandin E2 [cytosol] = Prostaglandin E2 [mitochondrion]
- BiGG PROSTGE2t2r (Transport of Prostaglandin E2, Endoplasmatic Reticulum): Prostaglandin E2 [cytosol] = Prostaglandin E2 [endoplasmic reticulum]
- Rhea 50984: prostaglandin E2(out) = prostaglandin E2(in)
- ModelSEED rxn31830 (TR_met90_c_x): Dinoprostone [inside] = Dinoprostone [outside]
- VMH PROSTGE2t2: prostaglandin E2(1-) [extracellular] => prostaglandin E2(1-) [cytosol]
- VMH PROSTGE2t2m: prostaglandin E2(1-) [mitochondrion] => prostaglandin E2(1-) [cytosol]
- VMH PROSTGE2t2r: prostaglandin E2(1-) [endoplasmic reticulum] => prostaglandin E2(1-) [cytosol]
